Key signal transduction processes of TGFB and Notch signaling pathways in renal cells
Applications and prospects of phosphoproteomics in renal disease research. XueJia Zheng, et al. PeerJ. 2025;13(NA). PMC11930217, F1

When TGF-β binds to its receptors (TβR I/II), it activates downstream signals through the Smad3/4 complex. Meanwhile, the Notch1 signaling pathway interacts with the Ras-RAF-MEK-ERK pathway through the HES1 transcription factor. Upon activation, Ras-GTP activates RAF, which in turn activates MEK and subsequently ERK. ERK can phosphorylate multiple substrates, including transcription factors such as RSK and c-Fos, which then regulate gene expression in the nucleus. Additionally, ERK activation influences the activity of Fox03, and MDM2, which regulates protein stability. The integrated regulation of these signaling pathways plays a crucial role in maintaining renal phosphate homeostasis, cell proliferation, differentiation, and overall renal function

Candidate Homo sapiens genes, from OCR of the figure and alias matching: NOTCH1, SMAD4, SMAD3, HES1, CCND1, MDM2
